AHCY: pathway-derived functional interactions
Reactome functional interaction network. Organism: Homo sapiens.

- AHCY is acted on by [expression control] MYC.